MNXR163724: (4S)-4-(5,5-dimethylcyclohex-1-en-1-yl)cyclohex-1-ene-1-carbaldehyde,[reduced NADPH---hemoprotein reductase]:oxygen oxidoreductase

Reaction: (4S)-4-(5,5-dimethylcyclohex-1-en-1-yl)cyclohex-1-ene-1-carbaldehyde (MNXM10158) + [Reduced NADPH---hemoprotein reductase] (MNXM728239) + O2 (MNXM735438) = [Oxidized NADPH---hemoprotein reductase] (MNXM729103) + zealexin A1 (MNXM7886) + H2O (WATER)
Not balanced or not checked.
Compounds:
- (4S)-4-(5,5-dimethylcyclohex-1-en-1-yl)cyclohex-1-ene-1-carbaldehyde (MNXM10158; chebi:141851), C15H22O, charge 0, SMILES CC1(C)CCC=C([C@@H]2CC=C(C=O)CC2)C1
- [Reduced NADPH---hemoprotein reductase] (MNXM728239; keggC:C03024)
- O2 (MNXM735438; chebi:15379), O2, charge 0, SMILES O=O
- [Oxidized NADPH---hemoprotein reductase] (MNXM729103; keggC:C03161)
- zealexin A1 (MNXM7886; chebi:141852), C15H21O2, charge -1, SMILES CC1(C)CCC=C([C@@H]2CC=C(C(=O)[O-])CC2)C1
- H2O (WATER; mnx:WATER), H2O, charge 0, SMILES [H]O[H]
EC numbers: 1.14.14.160 (zealexin A1 synthase)

The same reaction in each source database:
- KEGG R12229 ((4S)-4-(5,5-dimethylcyclohex-1-en-1-yl)cyclohex-1-ene-1-carbaldehyde,[reduced NADPH---hemoprotein reductase]:oxygen oxidoreductase): (4S)-4-(5,5-Dimethylcyclohex-1-en-1-yl)cyclohex-1-ene-1-carbaldehyde + Oxygen + [Reduced NADPH---hemoprotein reductase] <=> Zealexin A1 + H2O + [Oxidized NADPH---hemoprotein reductase]
